A KEGG ortholog group

[Functional classification]
KEGG Orthology (KO) > Brite Hierarchies > Protein families: genetic information processing > Membrane trafficking
Membrane trafficking > Protein recycling > Others > Others

This ortholog is transmembrane protein 230.
KEGG ortholog K26497
Symbol: TMEM230

[Genes in model organisms]
Homo sapiens (human): TMEM230
Mus musculus (house mouse): Tmem230
Drosophila melanogaster (fruit fly): CG2611
Arabidopsis thaliana (thale cress): AT3G29170, AT4G29850
Rattus norvegicus (rat): Tmem230
Danio rerio (zebrafish): tmem230b, tmem230a
Oryza sativa japonica (Japanese rice): 4328479, 4349686, 9272112

[Cross-references]
TC: 9.B.232.1

[References]
Deng HX et al. Identification of TMEM230 mutations in familial Parkinson's disease. Nat Genet 48:733-9 (2016) doi:10.1038/ng.3589
